Npr2 mouse PMID:15722353
Organism: Mus musculus
Type: Gene Ontology causal activity model
Gene products: Npr2

Activities:
1. activity of Npr2 [mutant phenotype: PMID 15722353]
   part of: multicellular organism growth [PMID 15722353]

2. activity of Npr2 [mutant phenotype: PMID 15722353]
   part of: endochondral ossification [PMID 15722353]

3. activity of Npr2 [mutant phenotype: PMID 15722353]
   part of: cartilage development [PMID 15722353]

4. activity of Npr2 [mutant phenotype: PMID 15722353]
   part of: cGMP metabolic process [PMID 15722353]

5. activity of Npr2 [direct assay: PMID 15722353]
   is causally upstream of, positive effect (+) guanylate cyclase activity [direct assay: PMID 15722353]